TBPIP/HOP2-MND1 complex

Organism: Homo sapiens

Subunits:
Meiotic nuclear division protein 1 homolog (MND1, UniProt Q9BWT6). Required for proper homologous chromosome pairing and efficient cross-over and intragenic recombination during meiosis (By similarity). Stimulates both DMC1- and RAD51-mediated homologous strand assimilation, which is required for the resolution of meiotic double-strand breaks.
Homologous-pairing protein 2 homolog (PSMC3IP, UniProt Q9P2W1). Plays an important role in meiotic recombination. Stimulates DMC1-mediated strand exchange required for pairing homologous chromosomes during meiosis. The complex PSMC3IP/MND1 binds DNA, stimulates the recombinase activity of DMC1 as well as DMC1 D-loop formation from double-strand DNA. This complex stabilizes presynaptic RAD51 and DMC1 filaments formed on single strand DNA to capture double-strand DNA. This complex stimulates both synaptic and presynaptic critical steps in RAD51 and DMC1-promoted homologous pairing. May inhibit HIV-1 viral protein TAT activity and modulate the activity of proteasomes through association with PSMC3. Acts as a tissue specific coactivator of hormone-dependent transcription mediated by nuclear receptors.